Organism: Vitis vinifera (Grape)

Sub-pathway: L-methionine from S-methyl-5-thio-alpha-D-ribose 1-phosphate
Step 1 of 6: Methylthioribose-1-phosphate isomerase, gene VIT_11s0016g00830, UniProt D7TCD0, EC 5.3.1.23
  5-(methylsulfanyl)-alpha-D-ribose 1-phosphate = 5-(methylsulfanyl)-D-ribulose 1-phosphate [RHEA:19989]
  Location: Cytoplasm. Nucleus
  Evidence for the pathway: by sequence model
Step 2 of 6: Probable bifunctional methylthioribulose-1-phosphate dehydratase/enolase-phosphatase E1 2, gene VIT_12s0028g03470, UniProt E0CTF3, EC 4.2.1.109, 3.1.3.77
  5-(methylsulfanyl)-D-ribulose 1-phosphate = 5-methylsulfanyl-2,3-dioxopentyl phosphate + H2O [RHEA:15549]
  5-methylsulfanyl-2,3-dioxopentyl phosphate + H2O = 1,2-dihydroxy-5-(methylsulfanyl)pent-1-en-3-one + phosphate [RHEA:21700]
  Cofactors: Zn(2+), Mg(2+)
  Evidence for the pathway: by sequence model
Step 2 of 6: Probable bifunctional methylthioribulose-1-phosphate dehydratase/enolase-phosphatase E1 1, gene VIT_19s0014g02480, UniProt E0CSI1, EC 4.2.1.109, 3.1.3.77
  5-(methylsulfanyl)-D-ribulose 1-phosphate = 5-methylsulfanyl-2,3-dioxopentyl phosphate + H2O [RHEA:15549]
  5-methylsulfanyl-2,3-dioxopentyl phosphate + H2O = 1,2-dihydroxy-5-(methylsulfanyl)pent-1-en-3-one + phosphate [RHEA:21700]
  Cofactors: Zn(2+), Mg(2+)
  Evidence for the pathway: by sequence model
Step 3 of 6: Probable bifunctional methylthioribulose-1-phosphate dehydratase/enolase-phosphatase E1 2, gene VIT_12s0028g03470, UniProt E0CTF3, EC 4.2.1.109, 3.1.3.77
  5-(methylsulfanyl)-D-ribulose 1-phosphate = 5-methylsulfanyl-2,3-dioxopentyl phosphate + H2O [RHEA:15549]
  5-methylsulfanyl-2,3-dioxopentyl phosphate + H2O = 1,2-dihydroxy-5-(methylsulfanyl)pent-1-en-3-one + phosphate [RHEA:21700]
  Cofactors: Zn(2+), Mg(2+)
  Evidence for the pathway: by sequence model
Step 3 of 6: Probable bifunctional methylthioribulose-1-phosphate dehydratase/enolase-phosphatase E1 1, gene VIT_19s0014g02480, UniProt E0CSI1, EC 4.2.1.109, 3.1.3.77
  5-(methylsulfanyl)-D-ribulose 1-phosphate = 5-methylsulfanyl-2,3-dioxopentyl phosphate + H2O [RHEA:15549]
  5-methylsulfanyl-2,3-dioxopentyl phosphate + H2O = 1,2-dihydroxy-5-(methylsulfanyl)pent-1-en-3-one + phosphate [RHEA:21700]
  Cofactors: Zn(2+), Mg(2+)
  Evidence for the pathway: by sequence model
Step 4 of 6: Probable bifunctional methylthioribulose-1-phosphate dehydratase/enolase-phosphatase E1 2, gene VIT_12s0028g03470, UniProt E0CTF3, EC 4.2.1.109, 3.1.3.77
  5-(methylsulfanyl)-D-ribulose 1-phosphate = 5-methylsulfanyl-2,3-dioxopentyl phosphate + H2O [RHEA:15549]
  5-methylsulfanyl-2,3-dioxopentyl phosphate + H2O = 1,2-dihydroxy-5-(methylsulfanyl)pent-1-en-3-one + phosphate [RHEA:21700]
  Cofactors: Zn(2+), Mg(2+)
  Evidence for the pathway: by sequence model
Step 4 of 6: Probable bifunctional methylthioribulose-1-phosphate dehydratase/enolase-phosphatase E1 1, gene VIT_19s0014g02480, UniProt E0CSI1, EC 4.2.1.109, 3.1.3.77
  5-(methylsulfanyl)-D-ribulose 1-phosphate = 5-methylsulfanyl-2,3-dioxopentyl phosphate + H2O [RHEA:15549]
  5-methylsulfanyl-2,3-dioxopentyl phosphate + H2O = 1,2-dihydroxy-5-(methylsulfanyl)pent-1-en-3-one + phosphate [RHEA:21700]
  Cofactors: Zn(2+), Mg(2+)
  Evidence for the pathway: by sequence model
Step 5 of 6: Acireductone dioxygenase 1, gene VIT_05s0020g04070, UniProt D7T737, EC 1.13.11.54, 1.13.11.53
  1,2-dihydroxy-5-(methylsulfanyl)pent-1-en-3-one + O2 = 4-methylsulfanyl-2-oxobutanoate + formate + 2 H(+) [RHEA:24504]
  1,2-dihydroxy-5-(methylsulfanyl)pent-1-en-3-one + O2 = 3-(methylsulfanyl)propanoate + CO + formate + 2 H(+) [RHEA:14161]
  Cofactors: Fe(2+), Ni(2+)
  Location: Cytoplasm. Nucleus
  Function: Catalyzes 2 different reactions between oxygen and the acireductone 1,2-dihydroxy-3-keto-5-methylthiopentene (DHK-MTPene) depending upon the metal bound in the active site. Fe-containing acireductone dioxygenase (Fe-ARD) produces formate and 2-keto-4-methylthiobutyrate (KMTB), the alpha-ketoacid precursor of methionine in the methionine recycle pathway. Ni-containing acireductone dioxygenase (Ni-ARD) produces methylthiopropionate, carbon monoxide and formate, and does not lie on the methionine recycle pathway.
  Evidence for the pathway: by sequence model
Step 5 of 6: Acireductone dioxygenase 2, gene VIT_05s0020g04080, UniProt F6HDT7, EC 1.13.11.54, 1.13.11.53
  1,2-dihydroxy-5-(methylsulfanyl)pent-1-en-3-one + O2 = 4-methylsulfanyl-2-oxobutanoate + formate + 2 H(+) [RHEA:24504]
  1,2-dihydroxy-5-(methylsulfanyl)pent-1-en-3-one + O2 = 3-(methylsulfanyl)propanoate + CO + formate + 2 H(+) [RHEA:14161]
  Cofactors: Fe(2+), Ni(2+)
  Location: Cytoplasm. Nucleus
  Function: Catalyzes 2 different reactions between oxygen and the acireductone 1,2-dihydroxy-3-keto-5-methylthiopentene (DHK-MTPene) depending upon the metal bound in the active site. Fe-containing acireductone dioxygenase (Fe-ARD) produces formate and 2-keto-4-methylthiobutyrate (KMTB), the alpha-ketoacid precursor of methionine in the methionine recycle pathway. Ni-containing acireductone dioxygenase (Ni-ARD) produces methylthiopropionate, carbon monoxide and formate, and does not lie on the methionine recycle pathway.
  Evidence for the pathway: by sequence model

Pathway: L-methionine biosynthesis via salvage pathway (amino-acid biosynthesis) in Vitis vinifera (Grape).
